Pathway figure: Role of the ER lipid signaling pathway
Paper: Stress Responses from the Endoplasmic Reticulum in Cancer. Hironori Kato, et al. Front Oncol. 2015;5:93. PMC4403295, Figure 3

Caption: Role of the ER lipid signaling pathway. In the ER, glycerophospholipids and phosphatidylinositol are synthesized. Phosphatidylinositol is converted to highly phosphorylated forms. Conversion of PIP2 to PIP3 is promoted by PI3K, resulting in the regulation of cell proliferation, cell migration, and cell differentiation through the induction of PI3K-Akt-mTOR signaling. Sphingosine is also synthesized on the cytosolic surface of the ER through the de novo biosynthesis of ceramide. Both ceramide and sphingosine inhibit Akt activity via the activation of PKCδ and protein phosphatase 2A. Conversely, C1P and S1P antagonize the effects of ceramide and sphingosine and activate Akt, consequently contributing to cell survival, cell proliferation, and inflammation. Pro-oncogenesis-related lipids are indicated in red. Anti-oncogenesis-related lipids are indicated in blue.
